LY2109761
Rattus norvegicus, Comparative Toxicogenomics Database, MeSH C530108

LY2109761 results in decreased expression of mRNA:
- Acta2, Col1a1, Id1 (PMID 30008374)

LY2109761 results in decreased expression of protein modified form:
- Smad2 (PMID 30008374)

Interactions in context:
- LY2109761 inhibits the reaction [TGFB1 protein results in increased expression of ACTA2 mRNA] (PMID 30008374)
- LY2109761 inhibits the reaction [TGFB1 protein results in increased expression of ACTA2 protein] (PMID 30008374)
- LY2109761 inhibits the reaction [Paraquat results in increased expression of CCN2 mRNA] (PMID 33000210)
- LY2109761 inhibits the reaction [Paraquat results in increased secretion of CCN2 protein] (PMID 33000210)
- LY2109761 inhibits the reaction [Glucose results in increased expression of FN1 mRNA] (PMID 31838053)
- LY2109761 inhibits the reaction [TGFB1 protein results in increased expression of SERPINH1 mRNA] (PMID 30008374)
- LY2109761 inhibits the reaction [Glucose results in increased phosphorylation of SMAD2 protein] (PMID 31838053)
- LY2109761 inhibits the reaction [TGFB1 protein results in increased expression of SMAD2 protein modified form] (PMID 30008374)
- LY2109761 inhibits the reaction [Paraquat results in increased expression of and results in increased secretion of SMAD3 protein] (PMID 33000210)
- LY2109761 inhibits the reaction [Paraquat results in increased expression of SMAD3 mRNA] (PMID 33000210)
- LY2109761 inhibits the reaction [Glucose results in increased expression of SMAD4 protein] (PMID 31838053)
- LY2109761 affects the reaction [Paraquat results in increased expression of and results in increased secretion of SMAD7 protein] (PMID 33000210)
- LY2109761 promotes the reaction [Paraquat results in increased expression of SMAD7 mRNA] (PMID 33000210)
- LY2109761 inhibits the reaction [TGFB1 protein promotes the reaction [Dibutyl Phthalate results in increased expression of SNAI1 protein]] (PMID 30453174)
- LY2109761 inhibits the reaction [Glucose results in increased expression of TGFB1 protein] (PMID 31838053)
- LY2109761 inhibits the reaction [Paraquat results in increased expression of and results in increased secretion of TGFB1 protein] (PMID 33000210)
- LY2109761 inhibits the reaction [Paraquat results in increased expression of TGFB1 mRNA] (PMID 33000210)
- LY2109761 inhibits the reaction [TGFB1 protein results in increased expression of TGFB1 mRNA] (PMID 30008374, 30008374)
- LY2109761 inhibits the reaction [TGFB1 protein results in increased expression of TIMP1 mRNA] (PMID 30008374)

Effects on cell and tissue processes:
- LY2109761 inhibits the reaction [Glucose results in increased cellular metabolic process], in Mesangial Cells, Cells, Cultured (PMID 31838053)
- LY2109761 promotes the reaction [Paraquat results in decreased cellular metabolic process], in Alveolar Epithelial Cells, Cell Line (PMID 33000210)
